Probable ATP-dependent RNA helicase DHX58 (gene DHX58, UniProt Q96C10, HMDBP11705, locus 17q21.2); also called Probable ATP-dependent helicase LGP2, Protein D11Lgp2 homolog, RIG-I-like receptor 3, RIG-I-like receptor LGP2, RLR-3, RLR

Organism: Homo sapiens
EC: 3.6.4.13
Specific function: Acts as a regulator of DDX58/RIG-I and IFIH1/MDA5 mediated antiviral signaling. Cannot initiate antiviral signaling as it lacks the CARD domain required for activating MAVS/IPS1-dependent signaling events. Can have both negative and positive regulatory functions related to DDX58/RIG-I and IFIH1/MDA5 signaling and this role in regulating signaling may be complex and could probably depend on characteristics of the infecting virus or target cells, or both. Its inhibitory action on DDX58/RIG-I signaling may involve the following mechanisms: competition with DDX58/RIG-I for binding to the viral RNA, binding to DDX58/RIG-I and inhibiting its dimerization and interaction with MAVS/IPS1, competing with IKBKE in its binding to MAVS/IPS1 thereby inhibiting activation of interferon regulatory factor 3 (IRF3). Its positive regulatory role may involve unwinding or stripping nucleoproteins of viral RNA thereby facilitating their recognition by DDX58/RIG-I and IFIH1/MDA5. Involved in the innate immune response to various RNA viruses and some DNA viruses such as poxviruses, and also to the bacterial pathogen Listeria monocytogenes. Can bind both ssRNA and dsRNA, with a higher affinity for dsRNA. Shows a preference to 5'-triphosphorylated RNA, although it can recognize RNA lacking a 5'-triphosphate.

Pathways
RIG-I-like receptor signaling pathway (map04622)

Associated metabolites
Adenosine triphosphate; Water; ADP; Phosphate

Gene Ontology
Biological process: positive regulation of type I interferon production; negative regulation of RIG-I signaling pathway; negative regulation of MDA-5 signaling pathway; defense response to virus; innate immune response; virus-host interaction; negative regulation of innate immune response; positive regulation of RIG-I signaling pathway; positive regulation of MDA-5 signaling pathway; response to virus; negative regulation of type I interferon production
Cellular component: cytoplasm
Molecular function: single-stranded RNA binding; double-stranded RNA binding; helicase activity; DNA binding; zinc ion binding; ATP binding; metal ion binding